Relations of Homo sapiens ABITRAM in Comparative Toxicogenomics Database, through Pathway Commons

ABITRAM is affected by aflatoxin B1 [PMID 28458013]; aristolochic acid A [PMID 33212167]; cyclosporin A [PMID 20106945]; doxorubicin [PMID 29803840]; ethyl methanesulfonate [PMID 23649840]; formaldehyde [PMID 23649840]; methyl methanesulfonate [PMID 23649840, 26011545]; perfluorononanoic acid [PMID 32588087]; potassium chromate [PMID 22714537]; sunitinib [PMID 31533062]; tunicamycin [PMID 22378314]; valproic acid [PMID 29154799].